Regulon: PurR regulon
Species: Vibrio angustum S14
Database: RegPrecise 3
Biological process: Purine metabolism
Effector: Hypoxanthine; Guanine
Regulator family: LacI
Regulator locus tag: VAS14_03993
Regulog: PurR - Vibrionales
Regulator type: Transcription factor
Regulation mode: repressor
Size: 17 genes in 12 operons
Method: comparative genomics reconstruction; positions are relative to the first gene's start codon

Regulated operons:
- folD. Site: AAGCAAACGTTTGCGC at -87 (score 5.8). Genes: folD (VAS14_06223): Methylenetetrahydrofolate dehydrogenase (NADP+) (EC 1.5.1.5) / Methenyltetrahydrofolate cyclohydrolase (EC 3.5.4.9).
- guaB-guaA. Site: AGCCAAACGTTTGCTT at -82 (score 5.5). Genes: guaB (VAS14_16521): Inosine-5'-monophosphate dehydrogenase (EC 1.1.1.205); guaA (VAS14_16526): GMP synthase (EC 6.3.5.2).
- purC. Site: AGGCAAACGTTTGCTA at -138 (score 5.6). Genes: purC (VAS14_04588): Phosphoribosylaminoimidazole-succinocarboxamide synthase (EC 6.3.2.6).
- purE-purK. Site: ACGCAAACGTTTTCCT at -83 (score 5.7). Genes: purE (VAS14_22662): Phosphoribosylaminoimidazole carboxylase catalytic subunit (EC 4.1.1.21); purK (VAS14_22657): Phosphoribosylaminoimidazole carboxylase ATPase subunit (EC 4.1.1.21).
- purM-purN. Site: ACGCAAACGTTTTCCT at -79 (score 5.7). Genes: purM (VAS14_00448): Phosphoribosylformylglycinamidine cyclo-ligase (EC 6.3.3.1); purN (VAS14_00443): Phosphoribosylglycinamide formyltransferase (EC 2.1.2.2).
- purL. Site: ACGCAAACGGTTGCGT at -193 (score 5.9). Genes: purL (VAS14_16561): Phosphoribosylformylglycinamidine synthase, synthetase subunit (EC 6.3.5.3) / Phosphoribosylformylglycinamidine synthase, glutamine amidotransferase subunit (EC 6.3.5.3).
- purH-purD. Site: AAGCAAACGTTTGCGT at -206 (score 6.2). Genes: purH (VAS14_19086): IMP cyclohydrolase (EC 3.5.4.10) / Phosphoribosylaminoimidazolecarboxamide formyltransferase (EC 2.1.2.3); purD (VAS14_19091): Phosphoribosylamine--glycine ligase (EC 6.3.4.13).
- upp. Site: AGGAAAACGTTTGCGT at -129 (score 5.9). Genes: upp (VAS14_00453): Uracil phosphoribosyltransferase (EC 2.4.2.9).
- purT. Site: ACGCAAACGTTTGCTT at -82 (score 6.2). Genes: purT (VAS14_03168): Phosphoribosylglycinamide formyltransferase 2 (EC 2.1.2.-).
- cvpA-purF. Site: AAGTAAACGTTTGCGT at -64 (score 5.9). Genes: cvpA (VAS14_06263): Colicin V production protein; purF (VAS14_06258): Amidophosphoribosyltransferase (EC 2.4.2.14).
- pyrD. Site: AAGAAAACGATTGCTT at -185 (score 5.4). Genes: pyrD (VAS14_02903): Dihydroorotate dehydrogenase (EC 1.3.3.1).
- glyA. Site: ACGAAAACGTTTGCGT at -93 (score 6.1). Genes: glyA (VAS14_16581): Serine hydroxymethyltransferase (EC 2.1.2.1).
